Organism: Homo sapiens

Complexes listed under this subunit:
5-HT_byTPH1_and_[this subunit]: TPH1, [this subunit] [CellChatDB, CellPhoneDB]
5-HT_byTPH2_and_[this subunit]: [this subunit], TPH2 [CellChatDB, CellPhoneDB]
Dopamine_byDDC_and_[this subunit]: DDC, [this subunit] [CellChatDB, CellPhoneDB]
Adrenaline_byPNMT_and_[this subunit]: PNMT, [this subunit] [CellChatDB, CellPhoneDB]
Noradrenaline_byDBH_and_[this subunit]: DBH, [this subunit] [CellChatDB, CellPhoneDB]

Subunit: SLC18A2